Organism: not recorded
EC: 2.1.2.1

Function:
Interconversion of serine and glycine.

Reactions catalysed:
Glycine + Water + 5,10-Methylene-THF => L-Serine + Tetrahydrofolate

Enzyme or complex: Serine hydroxymethyltransferase (Solyc12g095930.1, UniProt K4DH66)